Reaction: ATP + Arg-Ile-Arg-Thr-Gln-Ser-Phe-Ser-Leu-Gln-Glu-Arg-Gln-Leu-Arg-Gly <-> ADP + Arg-Ile-Arg-Thr-Gln-Ser-phosphate-Phe-Ser-Leu-Gln-Glu-Arg-Gln-Leu-Arg-Gly (SABIO-RK)

Homo sapiens: non-specific serine/threonine protein kinase (EC 2.7.11.1), AKT1 (P31749). Source: A specific role for AKT3 in the genesis of ovarian cancer through modulation of G(2)-M phase transition (PMID 17178867).
  Arg-Ile-Arg-Thr-Gln-Ser-Phe-Ser-Leu-Gln-Glu-Arg-Gln-Leu-Arg-Gly + ATP => Arg-Ile-Arg-Thr-Gln-Ser-phosphate-Phe-Ser-Leu-Gln-Glu-Arg-Gln-Leu-Arg-Gly + ADP; recombinant; pH 7.5, 30 °C; Km(Arg-Ile-Arg-Thr-Gln-Ser-Phe-Ser-Leu-Gln-Glu-Arg-Gln-Leu-Arg-Gly) 5e-07 ± 1e-07 M, concentration(ATP) 5e-05 M, Vmax 4.833e-07 ± 1.833e-08 mol s^-1 g^-1
Homo sapiens: non-specific serine/threonine protein kinase (EC 2.7.11.1), AKT3 (Q9Y243). Source: A specific role for AKT3 in the genesis of ovarian cancer through modulation of G(2)-M phase transition (PMID 17178867).
  Arg-Ile-Arg-Thr-Gln-Ser-Phe-Ser-Leu-Gln-Glu-Arg-Gln-Leu-Arg-Gly + ATP => Arg-Ile-Arg-Thr-Gln-Ser-phosphate-Phe-Ser-Leu-Gln-Glu-Arg-Gln-Leu-Arg-Gly + ADP; recombinant; pH 7.5, 30 °C; concentration(ATP) 5e-05 M, Km(Arg-Ile-Arg-Thr-Gln-Ser-Phe-Ser-Leu-Gln-Glu-Arg-Gln-Leu-Arg-Gly) 2.3e-06 ± 3e-07 M, Vmax 1.147e-05 ± 2.283e-07 mol s^-1 g^-1